CMKLR2 (Homo sapiens): relations recorded in Comparative Toxicogenomics Database
This database curates links between chemicals and genes. Its gene-to-gene pairs are inferred by rule, often only because both genes are linked to the same chemical, so the cited papers may not show a direct effect.

CMKLR2 is affected by 5-aza-2'-deoxycytidine [PMID 23300844]; Arsenic [PMID 25304211]; CGP 52608 [PMID 28238834]; Copper [PMID 24690739]; aflatoxin B1 [PMID 27153756]; avobenzone [PMID 31016361]; benzo[a]pyrene [PMID 32234424]; cannabidiol [PMID 27918106]; cisplatin [PMID 23300844]; crocidolite asbestos [PMID 29523930]; cyclosporin A [PMID 20106945]; diallyl trisulfide [PMID 34995734]; disulfiram [PMID 24690739]; lucanthone [PMID 21148553]; paracetamol [PMID 26690555, 29067470]; perfluorononanoic acid [PMID 32588087]; sodium arsenite [PMID 34032870]; sodium dodecyl sulfate [PMID 31734321]; sunitinib [PMID 31533062]; triclosan [PMID 30510588].
CMKLR2 is in a complex with RORA.